iCstr1197FB23 (BioModels MODEL2304270003): Tropane, piperidine and pyridine alkaloid biosynthesis
Organism: Corynebacterium striatum
2 reactions and 4 genes.

1. Lysine decarboxylase, EC 4.1.1.18
   H+ + L-Lysine → 1,5-Diaminopentane + CO2  (default)
   Genes: I6J27_11075

2. Phenylalanine transaminase, EC 2.6.1.1, 2.6.1.5, 2.6.1.57, 2.6.1.9
   2-Oxoglutarate + L-Phenylalanine ⇌ L-Glutamate + Phenylpyruvate  (default)
   Genes: I6J27_12850 or I6J27_13525 or I6J27_04475